Discovery, isolation, heterologous expression and mode-of-action studies of the antibiotic polyketide tatiomicin from Amycolatopsis sp. DEM30355
Discovery, isolation, heterologous expression and mode-of-action studies of the antibiotic polyketide tatiomicin from Amycolatopsis sp. DEM30355. Bernhard Kepplinger, et al. Sci Rep. 2022;12:15579. PMC9481585, F6

Top) Proposed pathway for the biosynthesis of (–)-tatiomicin (3) based on homology with the biosynthetic gene cluster for the rishirilides. Enzymes shown in red have no direct congener in the rishirilide BGC and their biosynthetic role is hypothesised, based on BLAST analysis. Bottom) comparison of the rishirilide and (-) tatiomicin gene cluter based on BLAST analysis. (red; tatS = starter unit biosynthesis, tatK or rslK = chain biosynthesis), polyketide modification (blue; tatO or rslO = oxidoreductases, tatC or rslO = cyclases), regulation (yellow; tatR or rslR), transport (green, tatT or rslT) and others (grey; tatP or rslP = phosphorylase; tatM = methyltransferases, black; genes not assigned to the tatiomicin BGC based on homology to the rishirilide BGC and proposed biosynthetic pathway)).

Text mining of the figure suggests these Homo sapiens genes: F8, C2, RAC2
